PLSCR1: pathway-derived functional interactions
Reactome functional interaction network. Organism: Homo sapiens.

PLSCR1 is acted on by [expression control] STAT1, STAT2, STAT3.